MNXR123183: reaction in the MetaNetX namespace

Reaction: an RNase product with a 3' phosphate (MNXM148934) + an RNase product with a 5' OH (MNXM148935) = an mRNA (MNXM1563190) + H2O (WATER)
Not balanced or not checked.
Compounds:
- an RNase product with a 3' phosphate (MNXM148934; metacycM:ssRNA-with-3phosphate)
- an RNase product with a 5' OH (MNXM148935; metacycM:ssRNA-with-5OH)
- an mRNA (MNXM1563190; metacycM:mRNA-Holder), C10H14O16P3*4, charge -3, SMILES [*]OP(=O)([O-])OC[C@H]1O[C@@H]([*])[C@H](O)[C@@H]1OP(=O)([O-])OC[C@H]1O[C@@H]([*])[C@H](O)[C@@H]1OP(=O)([O-])O[*]
- H2O (WATER; mnx:WATER), H2O, charge 0, SMILES [H]O[H]

The same reaction in each source database:
- MetaCyc RXN0-4701: an mRNA + H2O => an RNase product with a 3' phosphate + an RNase product with a 5' OH
